Rdh8 (MGI:MGI:2685028)
GO-CAM causal activity model. Organism: Mus musculus.

Annotated activities:
- Rdh8 has all-trans-retinol dehydrogenase (NAD+) activity [PMID 15755727]
- Rdh8 acts causally upstream of or within visual perception [PMID 15755727]
- Rdh8 acts causally upstream of or within retinol metabolic process [PMID 15755727]